Regulation of ossification enabled by best1 Drer
Organism: Danio rerio
Type: Gene Ontology causal activity model

Activities:
1. activity of best1 [mutant phenotype: PMID 38317543]
   is causally upstream of or within regulation of ossification [mutant phenotype: PMID 38317543]

2. activity of best1 [mutant phenotype: PMID 38317543]
   is causally upstream of or within regulation of bone mineralization [mutant phenotype: PMID 38317543]

3. activity of best1 [mutant phenotype: PMID 38317543]
   is causally upstream of or within regulation of axonogenesis [mutant phenotype: PMID 38317543]

Gene products: best1